Regulon: YrdX regulon
Species: Burkholderia vietnamiensis G4
Database: RegPrecise 3
Regulator family: GntR/MocR
Regulator locus tag: Bcep1808_6050
Regulog: YrdX - Burkholderia
Regulator type: Transcription factor
Size: 5 genes in 1 operons
Method: comparative genomics reconstruction; positions are relative to the first gene's start codon

Regulated operons:
Operon PF02635-COG388-COG2516-COG3153-COG2144
  Sites: AATGATTG-(3)-AATGATCG at -123 (score 5.9); TTGGCATA-(3)-GTTGCGTT at -86 (score 5.4)
  PF02635 (Bcep1808_6051): probable GTP cyclohydrolase II/ATPase/Sulphur relay, DsrE/F-like protein
  COG388 (Bcep1808_6052): Nitrilase/cyanide hydratase and apolipoprotein N-acyltransferase (EC 3.5.5.7)
  COG2516 (Bcep1808_6053): Biotin synthase-related radical SAM domain protein
  COG3153 (Bcep1808_6054): GCN5-related N-acetyltransferase
  COG2144 (Bcep1808_6055): AIR synthase related protein/Selenophosphate synthetase-related
